spermidine biosynthesis I

Organisms with evidence: Arabidopsis thaliana col, Archaea, Bacillus subtilis, Escherichia coli K-12 substr. MG1655, Eukaryota, Homo sapiens, Saccharomyces cerevisiae, Thermococcus kodakarensis KOD1
Source: MetaCyc

Reactions in order:
1. S-adenosyl-L-methionine + H+ => S-adenosyl 3-(methylsulfanyl)propylamine + CO2 (EC 4.1.1.50; SAMDECARB-RXN)
   enzyme: adenosylmethionine decarboxylase [Bacillus subtilis], encoded by speH (BSU29010)
   enzyme: S-adenosylmethionine decarboxylase, gene not recorded (protein α cleavage product of SpeD + β cleavage product of SpeD); cofactors: pyruvate, Mg2+; activated by Fe3+, Al3+, Li+, Co2+, Fe2+, Ca2+, Mn2+; inhibited by 5'-(dimethylsulfonio)-5'-deoxyadenosine (competitive), Zn2+, 9-[6(RS)-8-diamino-5,6,7,8-tetradeoxy-β-D-ribo-octofuranosyl]-9H-purin-6-amine, cyanoborohydride, methylglyoxalbis(guanylhydrazone) (competitive), 9-[6(RS)-C-carboxamido-5,6,7-trideoxy-β-D-ribo-octofuranosyl]-9H-purin-6-amine, 9-[6(S),9-diamino-5,6,7,8,9-pentadeoxy-β-D-ribo-nonafuranosyl]-9H-purin-6-amine, 5'-[(3-aminopropyl)methylamino]-5'-deoxyadenosine, spermidine, 5'-[(3-aminopropyl)-amino]-5'-deoxyadenosine, borohydride, ethylglyoxalbis(guanylhydrazone) (competitive), 5'-(aminoiminomethyl)amino-5'-deoxyadenosine, S-adenosyl 3-(methylsulfanyl)propylamine (competitive), phenylhydrazine
   enzyme: S-adenosylmethionine decarboxylase, gene not recorded
   enzyme: S-adenosylmethionine decarboxylase, gene not recorded (protein S-adenosylmethionine decarboxylase, β chain + S-adenosylmethionine decarboxylase, α chain); activated by putrescine; inhibited by S-adenosyl 3-(methylsulfanyl)propylamine (competitive), methylglyoxalbis(guanylhydrazone), semicarbazide, brocresine
   enzyme: S-adenosylmethionine decarboxylase [Bacillus subtilis], encoded by speD
   enzyme: S-adenosylmethionine decarboxylase [Homo sapiens], encoded by AMD1
   enzyme: S-adenosylmethionine decarboxylase [Saccharomyces cerevisiae], encoded by SPE2
   enzyme: S-adenosylmethionine decarboxylase [Escherichia coli], encoded by speD
2. putrescine + S-adenosyl 3-(methylsulfanyl)propylamine <=> H+ + spermidine + S-methyl-5'-thioadenosine (EC 2.5.1.16; SPERMIDINESYN-RXN)
   enzyme: spermidine synthase [Homo sapiens], encoded by SRM (P19623)
   enzyme: spermidine synthase [Escherichia coli], encoded by speE (b0121); inhibited by spermidine, p-hydroxymercuribenzoate, S-adenosyl-1,8-diamino-3-thiooctane, N-ethylmaleimide, dicyclohexylamine; located in cytosol
   enzyme: spermidine synthase [Saccharomyces cerevisiae], encoded by SPE3 (YPR069C)
   enzyme: spermidine synthase, gene not recorded
   enzyme: spermidine synthase [Bacillus subtilis], encoded by speE

Genes (7): speH, speD, AMD1, SPE2, SRM, speE, SPE3

Identifier: BSUBPOLYAMSYN-PWY
Synonyms: arginine degradation to spermidine; spermidine biosynthesis
Pathway class: Spermidine Biosynthesis
Part of: superpathway of polyamine biosynthesis II; superpathway of polyamine biosynthesis I; L-methionine salvage cycle III; L-methionine salvage cycle I (bacteria and plants)
Linked pathways: putrescine -> putrescine biosynthesis I -> putrescine biosynthesis III; S-adenosyl-L-methionine -> S-adenosyl-L-methionine biosynthesis
Expected taxonomic range: Eukaryota; Bacteria; Archaea
References: PMID 4873311, 1409623, 11537482, 9073064, 2185470, 11526206, 11804860, 20675472, 3157043, 14738999

Summary:
The polyamines (the most common of which are putrescine, spermidine, and spermine) are a group of positively charged organic polycations that are involved in any biological processes, including binding to nucleic acids, stabilizing membranes, and stimulating several enzymes [PMID 3157043, 4873311, 1409623, 2185470]. While it is clear that polyamines are essential for normal cell growth, we still do not fully understand their specific molecular functions in vivo [PMID 3157043]. putrescine and spermidine are found in all life forms, and spermine is found mostly in eukaryotes.

Putrescine can be formed either directly from L-ornithine by ornithine decarboxylase (ODC) (see putrescine biosynthesis III) or indirectly from L-arginine by arginine decarboxylase (ADC) (see putrescine biosynthesis I and putrescine biosynthesis II). While the ODC pathway was considered the only mammalian pathway for polyamine biosynthesis, recently the presence of the ADC pathway in mammals has been demonstrated [PMID 11804860, 14738999]. In higher plants the presence of both pathways has been known for some time [PMID 11537482]. In bacteria, both pathways are common, and are often found side by side in the same organism [PMID 3157043]. In the hyperthermophilic archaeon Thermococcus kodakarensis KOD1 both this pathway and pathway spermidine biosynthesis III may lead to the synthesis of longer chain polyamines, with the latter pathway being the main route [PMID 20675472].

In Saccharomyces cerevisiae the pathway is realized via the ODC pathway. Spermidine is formed by spermidine synthase which has been characterized through the complementation of a mutant strain (Δspe3). It has been demonstrated that spermidine was absolutely necessary for such mutants to restore wild-type growth and sporulation [PMID 9073064]. The null mutant Δspe3 accumulates putrescine which is an activator of S-adenosylmethionine decarboxylase providing the propylamine moiety necessary to form spermidine [PMID 11526206]. The formed other product of the reaction S-adenosyl 3-(methylthio)propylamine is not only a strong competitive inhibitor for the S-adenosylmethionine decarboxylase but is poisonous for yeast when accumulating in Δspe3 mutants [PMID 9073064].

Spermidine is formed by the addition of a propylamine moiety to putrescine, catalyzed by an aminopropyltransferase termed spermidine synthase. The source of the propylamine group is decarboxylated S-adenosyl-L-methionine (S-adenosyl 3-(methylthio)propylamine) which is produced by the action of the pyruvoyl-containing enzyme S-adenosylmethionine decarboxylase. The other product of the aminopropyltransferase reaction is S-methyl-5'-thioadenosine (MTA), which is recycled back to L-methionine.
